Causal activity model. Organism: Danio rerio.

1. activity of tmc2a [PMID 33490059]
   is causally upstream of or within step 2 (cellular response to mechanical stimulus) [PMID 33490059]
2. cellular response to mechanical stimulus
   occurs in: auditory receptor cell
3. activity of tmc1 [PMID 33490059]
   is causally upstream of or within step 4 (cellular response to mechanical stimulus) [PMID 33490059]
4. cellular response to mechanical stimulus
   occurs in: auditory receptor cell

Gene products: tmc1, tmc2a

Model: mechanosensory transduction in inner ear enabled by tmc2a Drer and tmc1 Drer